Organism: Homo sapiens

Regulation collected from pathway and interaction resources:
E2F4 (Transcription factor E2F4) regulates transcription of [this gene product] [HTRIdb, JASPAR, ReMap, DoRothEA confidence C; PMID 17531812]
ESR1 (Estrogen receptor) regulates transcription of [this gene product] [HTRIdb; PMID 18414489]
hsa-miR-192-5p targets the mRNA of [this gene product] [miRTarBase; PMID 19074876]
Binding partners, no direction known: CBX3 [HINT, HPRD; PMID 15502821, 33961781]; CBX5 [HINT, HPRD; PMID 15502821, 20562864]; DSN1 [HINT, HPRD, IntAct; PMID 23334297, 26496610, 27881301, 33961781, 35271311, 37398436, 38459127, 15502821]; KNL1 [HINT, HPRD, Lit-BM-17; PMID 23334297, 26496610, 35271311, 38459127, 15502821, 15371340, 20360068, 21199919]; [this gene product] [HINT, HPRD; PMID 15502821, 27881301]; NDC80 [HINT, HPRD; PMID 15502821, 26496610, 33961781, 35271311]; NSL1 [HINT, HPRD, IntAct; PMID 26496610, 27881301, 33961781, 35271311, 37398436, 38459127, 15502821]; PMF1 [HINT, HPRD, HuRI, IntAct; PMID 26496610, 27881301, 35271311, 37398436, 38459127, 15502821, 25416956, 32296183]; ZWINT [HINT, HPRD, SPIKE; PMID 15502821, 26496610, 33961781, 35271311, 17145710]

Intercellular roles and location: intracellular

Target: MIS12
Identifier: Q9H081
Protein name: Protein MIS12 homolog